Relations between molecules in a Homo sapiens pathway from PathBank.
The pairs below are inferred automatically from reactions and complexes. Any citations are for those, not for the pair itself.

- histamine affects HRH1 [PMID 2419744, 11238657, 12147327, 16354729, 18360087, 23333628].
- 1-phosphatidyl-1D-myo-inositol 4,5-bisphosphate is consumed under control of PLCB1 [PMID 11672421, 11752597, 15219998, 15343367, 17376402].
- 1-phosphatidyl-1D-myo-inositol 4,5-bisphosphate is used to produce 1D-myo-inositol 1,4,5-trisphosphate [PMID 7486687, 10579907, 11399424, 11672421, 11752597, 13678960 and 5 more]; 1,2-diacyl-sn-glycerol.
- PLCB1 controls production of 1D-myo-inositol 1,4,5-trisphosphate [PMID 1319997, 1328213, 1708307, 2558572, 3144974, 7683662 and 35 more]; 1,2-diacyl-sn-glycerol [PMID 1333955, 1374290, 1376928, 1599430, 1644792, 1705565 and 20 more].
- ITPR1 controls transport of the chemical calcium(2+) [PMID 1693919, 11413485, 12471263, 15545263, 16920709, 17429043 and 5 more].
- Found in complexes with one another: GNAQ, GNB1, GNG2, HRH1 [PMID 7972043, 9238069, 10518015, 15004227, 15782186, 16099817 and 3 more].
- GNAQ interacts with PLCB1 [PMID 11753430, 12193606, 16754659].
- NFKB1 interacts with PRKCB.

Genes (8): GNAQ, GNB1, GNG2, HRH1, ITPR1, NFKB1, PLCB1, PRKCB
Small molecules (5): 1,2-diacyl-sn-glycerol; 1-phosphatidyl-1D-myo-inositol 4,5-bisphosphate; 1D-myo-inositol 1,4,5-trisphosphate; calcium(2+); histamine

Pathway: Histapyrrodine H1-Antihistamine Action